Regulog: OapR - Burkholderia
Species: Burkholderia
Database: RegPrecise 3
Biological process: Amino acid metabolism
Regulator family: GntR/MocR
Regulator type: Transcription factor
Genomes: Burkholderia xenovorans LB400 (1 genes); Burkholderia phymatum STM815 (1 genes)
Most common sites: ATCGGCACAGTT-(11)-ACCAACACAGTT-(16)-AACTGTTTATGC, ACCAGCACAGTC-(11)-ACCAGCACAGTT-(16)-AACTGTTTATGT

Regulated gene orthologs, most conserved first:
- oapT (Omega-amino acid--pyruvate aminotransferase (EC 2.6.1.18), PLP dependent): 2 of 2 genomes (Bxe_B0670, Bphy_4468)
